D-serine(out) + L-glutamine(in) + Na(+)(out) = D-serine(in) + L-glutamine(out) + Na(+)(in)
Rhea reaction RHEA:84327

Left side:
- D-serine [D-serine zwitterion] (outside): CHEBI:35247; formula C3H7NO3, charge 0; SMILES [NH3+][C@H](CO)C(=O)[O-]
- L-glutamine [L-glutamine zwitterion] (inside): CHEBI:58359; formula C5H10N2O3, charge 0; SMILES NC(=O)CC[C@H]([NH3+])C(=O)[O-]
- Na(+) [sodium(1+)] (outside): CHEBI:29101; formula Na, charge 1; SMILES [Na+]
Right side:
- D-serine [D-serine zwitterion] (inside): CHEBI:35247; formula C3H7NO3, charge 0; SMILES [NH3+][C@H](CO)C(=O)[O-]
- L-glutamine [L-glutamine zwitterion] (outside): CHEBI:58359; formula C5H10N2O3, charge 0; SMILES NC(=O)CC[C@H]([NH3+])C(=O)[O-]
- Na(+) [sodium(1+)] (inside): CHEBI:29101; formula Na, charge 1; SMILES [Na+]
Reaction SMILES (left to right): [NH3+][C@H](CO)C(=O)[O-].NC(=O)CC[C@H]([NH3+])C(=O)[O-].[Na+]>>[NH3+][C@H](CO)C(=O)[O-].NC(=O)CC[C@H]([NH3+])C(=O)[O-].[Na+]
Status: approved, transport across a membrane, chemically balanced.

Enzymes curated in Swiss-Prot (6 proteins, 6 organisms):
- Homo sapiens (Human): SLC1A5, Neutral amino acid transporter B(0) (Q15758; experimental; PMID:27272177, PMID:38650461)
- Bos taurus (Bovine): SLC1A5, Neutral amino acid transporter B(0) (Q95JC7; by similarity)
- Macaca fascicularis (Crab-eating macaque) (Cynomolgus monkey): SLC1A5, Neutral amino acid transporter B(0) (Q4R8W8; by similarity)
- Mus musculus (Mouse): Slc1a5, Neutral amino acid transporter B(0) (P51912; curator inference; PMID:38650461)
- Oryctolagus cuniculus (Rabbit): SLC1A5, Neutral amino acid transporter B(0) (O19105; by similarity)
- Rattus norvegicus (Rat): Slc1a5, Neutral amino acid transporter B(0) (D3ZJ25; by similarity)

Literature: PMID:11864625, PMID:27272177
